Organism: Mus musculus
Source: miRTarBase
Content: experimentally tested microRNA to target interactions; genes are those of the organism named

Weak evidence from HITS-CLIP聽, PMID 24038734 (3):
- Epg5 (ectopic P-granules 5 autophagy tethering factor)
- Txlna (taxilin alpha)
- Vma22 (vacuolar ATPase assembly factor VMA22)

microRNA: hsa-miR-570-3p
